Relations of Homo sapiens SYN2 in Comparative Toxicogenomics Database, through Pathway Commons
This database curates links between chemicals and genes. Its gene-to-gene pairs are inferred by rule, often only because both genes are linked to the same chemical, so the cited papers may not show a direct effect.

SYN2 has its expression controlled by NOG [PMID 27188386]; PON1 [PMID 21673326].
SYN2 is affected by CGP 52608 [PMID 28238834]; N(alpha)-methyl-L-tryptophan [PMID 31054353]; aflatoxin B1 [PMID 27153756]; aldehyde [PMID 25014914]; benzo[a]pyrene [PMID 27901495, 30157460]; benzo[e]pyrene [PMID 30157460]; bisphenol A [PMID 31601247]; butanal [PMID 26079696]; cisplatin [PMID 27392435]; dorsomorphin [PMID 27188386]; isotretinoin [PMID 20436886]; ivermectin [PMID 32959892]; methapyrilene [PMID 30157460]; nickel atom [PMID 24768652, 25583101]; pentanal [PMID 26079696]; permethrin [PMID 37047231]; phenylmercury acetate [PMID 26272509, 27188386]; propanal [PMID 26079696]; sunitinib [PMID 31533062]; valproic acid [PMID 19101580, 23179753, 24383497, 28001369].
SYN2 is in a complex with RORA.